Possible Homo sapiens genes, matched automatically to the figure's text: WNT7A, RECK, FZD1, FZD10, FZD2, FZD3, FZD4, FZD5, FZD6, FZD7, FZD8, FZD9, NFKB1, PRKAA1, PRKAA2, PRKAB1, PRKAB2, PRKAG1, PRKAG2, PRKAG3, WNT1, WNT2, WNT2B, WNT3, WNT3A, WNT4, WNT6, WNT7B, WNT8A, WNT8B, WNT9A, WNT9B, WNT10A, WNT10B, WNT11, WNT16, WNT5A, WNT5B, TJP1

Caption: Multi-target therapeutic strategies for BBB repair. Schematic presentation of BBB treatment by targeting the Wnt signaling pathway, anti-inflammatory factors, and mitochondria. (1) The Wnt7a/b—Gpr124/Reck co-receptor complex binds to Frizzled receptors, activating the Wnt signaling pathway to restore BBB integrity. (2) Inflammatory signaling activates NF-κB, leading to the downregulation of tight junction proteins (ZO-1, occludin, etc.) and subsequent BBB impairment. Metformin counteracts this process by suppressing NF-κB activation through AMPK pathway stimulation. (3) Therapeutic antioxidant-loaded T807/TPP-RBC-NPs demonstrate direct mitochondrial targeting capability in neurons, effectively reducing oxidative stress to alleviate pathological symptoms. Future development should focus on engineering nanoparticles specifically targeting endothelial cell mitochondria within the BBB
Paper: Brain Endothelial Cells in Blood–Brain Barrier Regulation and Neurological Therapy. Yuqing Xiang, et al. Int J Mol Sci. 2025 Jun;26(12). PMC12193000, F2
Pathway figure: Multi-target therapeutic strategies for BBB repair
